# Pik3c2b, phosphatidylinositol-4-phosphate 3-kinase, catalytic subunit type 2 beta (Rattus norvegicus)

Lipid-related gene in the LIPID MAPS Proteome Database (LMP013031). Gene ID 289021. UniProt D3ZVF3.

Alternate names: phosphatidylinositol 4-phosphate 3-kinase C2 domain-containing subunit beta; nuclear cap binding protein subunit 2; phosphoinositide-3-kinase, class 2, beta polypeptide; phosphatidylinositol-4-phosphate 3-kinase C2 domain-containing subunit beta;
Map Location: 13q13
Similarity: Contains 1 C2 domain
Similarity: Contains PI3K/PI4K domain
Similarity: Contains PIK helical domain
KEGG pathways: Inositol phosphate metabolism; Metabolic pathways; Phosphatidylinositol signaling system
Reactome pathways: Metabolism; Metabolism of lipids and lipoproteins; Phospholipid metabolism; PI Metabolism; Synthesis of PIPs at the plasma membrane
GO function: 1-phosphatidylinositol-3-kinase activity (IBA); 1-phosphatidylinositol-4-phosphate 3-kinase activity (IBA); ATP binding (IEA); lipid kinase activity (IEA); phosphatidylinositol binding (IEA)
GO process: phosphatidylinositol-3-phosphate biosynthetic process (IBA); phosphatidylinositol-mediated signaling (IEA); protein kinase B signaling (IEA)
GO component: endocytic vesicle (IEA); phosphatidylinositol 3-kinase complex (IBA); plasma membrane (IBA)
Domains: Armadillo-type fold; C2 domain; Phosphatidylinositol 3-/4-kinase, catalytic domain; Phosphatidylinositol 3-kinase Ras-binding (PI3K RBD) domain; Phosphatidylinositol 3-kinase, C2 domain; Phosphatidylinositol 3/4-kinase, conserved site; Phosphatidylinositol Kinase; Phosphoinositide 3-kinase, accessory (PIK) domain; Phox homologous domain; Protein kinase-like domain; Ubiquitin-related domain